A compound

Properties
Formula: C15H12O6
Exact mass: 288.0634
Mol weight: 288.25

Reactions
Butin + 2-Oxoglutarate + Oxygen <=> this compound + Succinate + CO2 (R07997, EC 1.14.11.9)
Fisetinidol-4beta-ol + NADP+ <=> this compound + NADPH + H+ (R07999, EC 1.1.1.219)
Fisetinidol-4beta-ol <=> this compound (R08001)
Garbanzol + [Reduced NADPH---hemoprotein reductase] + Oxygen <=> this compound + [Oxidized NADPH---hemoprotein reductase] + H2O (R08032, EC 1.14.14.82)

Pathways
Flavonoid biosynthesis (map00941)

Classification
Lipids > PK  Polyketides > PK12 Flavonoids > PK1214 Flavanones
Phytochemical compounds > Flavonoids > Flavonoids > Dihyroflavonols

Name of this compound: Fustin
KEGG compound C01378
Also called: 2,3-Dihydrofisetin

Cross-references
CAS: 20725-03-5
PubChem: 4573
KNApSAcK: C00000963
NIKKAJI: J231.369C
